A glycan

## Properties
- Mass: 2880.6
- Composition: (Gal)3 (GlcNAc)5 (Man)3 (Neu5Ac)3

This glycan is (Gal)3 (GlcNAc)5 (Man)3 (Neu5Ac)3.
KEGG glycan G05335

## Cross-references
- CCSD
- GlyTouCan: G91388QD
- JCGGDB: JCGG-STR011591
